Orm1, Orm2, Orm3 mouse PMID:33168190
GO-CAM causal activity model. Organism: Mus musculus.
Gene products: Orm1, Orm2, Orm3

Activities:
1. activity of Orm1 [PMID 33168190]
   is causally upstream of or within response to bile acid [PMID 33168190]

2. activity of Orm2 [PMID 33168190]
   is causally upstream of or within response to bile acid [PMID 33168190]

3. activity of Orm3 [PMID 33168190]
   is causally upstream of or within response to bile acid [PMID 33168190]

4. activity of Orm1 [PMID 33168190]
   is causally upstream of or within fat cell differentiation [PMID 33168190]

5. activity of Orm2 [PMID 33168190]
   is causally upstream of or within fat cell differentiation [PMID 33168190]

6. activity of Orm1 [PMID 33168190]
   is causally upstream of or within gene expression [PMID 33168190]

7. activity of Orm2 [PMID 33168190]
   is causally upstream of or within gene expression [PMID 33168190]